Xylometazoline
KEGG drug group DG01031

Members
- D08684  Xylometazoline (INN)
- D00757  Xylometazoline hydrochloride (USP)

Comment
- ATC code: R01AA07 R01AB06 S01GA03
